MNXR95138: Acyl-[acyl-carrier-protein] synthetase (n-C14:0)

Reaction: diphosphate (MNXM11) + AMP (MNXM728294) + myristoyl-[acyl-carrier protein] (MNXM728548) = tetradecanoate (MNXM314) + ATP (MNXM3) + acyl carrier protein
Not balanced or not checked.
Compounds:
- diphosphate (MNXM11; chebi:33019), HO7P2, charge -3, SMILES [H]OP(=O)([O-])OP(=O)([O-])[O-]
- AMP (MNXM728294; chebi:456215), C10H12N5O7P, charge -2, SMILES NC1=NC=NC2=C1N=CN2[C@@H]1O[C@H](COP(=O)([O-])[O-])[C@@H](O)[C@H]1O
- myristoyl-[acyl-carrier protein] (MNXM728548; chebi:50651), C14H27OS*, charge 0, SMILES [*]SC(=O)CCCCCCCCCCCCC
- tetradecanoate (MNXM314; chebi:30807), C14H27O2, charge -1, SMILES CCCCCCCCCCCCCC(=O)[O-]
- ATP (MNXM3; chebi:30616), C10H12N5O13P3, charge -4, SMILES NC1=NC=NC2=C1N=CN2[C@@H]1O[C@H](COP(=O)([O-])OP(=O)([O-])OP(=O)([O-])[O-])[C@@H](O)[C@H]1O
- acyl carrier protein (named as in the source reaction)
EC numbers: 6.2.1.20 (long-chain-fatty-acid--[acyl-carrier-protein] ligase)

The same reaction in each source database:
- BiGG AACPS1 (Acyl-[acyl-carrier-protein] synthetase (n-C14:0)): AMP C10H12N5O7P + Myristoyl-ACP (n-C14:0ACP) + Diphosphate = Acyl carrier protein + ATP C10H12N5O13P3 + Tetradecanoate (n-C14:0)
- BiGG AACPS1_1 (Long-chain-fatty-acid-[acyl-carrier-protein] ligase (14:0)): AMP C10H12N5O7P + H+ + Myristoyl-ACP (n-C14:0ACP) + Diphosphate = Acyl carrier protein + ATP C10H12N5O13P3 + Tetradecanoate (n-C14:0)
